Pathway figure: LPS/ KLA stimulated eicosanoid metabolism and signaling pathway
Paper: Bioinformatics and Systems Biology of the Lipidome. Shankar Subramaniam, et al. Chem Rev. ;111(10):6452-6490. PMC3383319, Figure 25
Automatic matches of the figure's words to Homo sapiens gene names (unchecked): COX11, COX10, COX17, COX15, MAPK1, COX6B2, COX7A2, COX5A, COX7A1, COX8A, MAPK3, COX7B, CD36, COX6A1, COX7B2, COX4I1, COX8C, COX5B, COX6B1, COX6A2, PGF, HPGDS, IRF6, COX4I2

Caption: LPS/ KLA stimulated eicosanoid metabolism and signaling pathway. The numbers above the arrows are reaction numbers () and default degradation reactions are not labeled. Black lines represent lipid metabolism and red lines indicate signaling pathways. Metabolites and enzymes are represented as rectangular and ovals boxes, respectively. The measured and unmeasured metabolites are differentiated by thick and thin borders, respectively. Purple color is used for eicosanoids and green for glycerolipids and glycerophospholipids (Reprinted with permission from Reference . Copyright 2009 Elsevier Limited).
